MNXR110468: R06702

Reaction: tetracenomycin B3 = tetracenomycin E
Not balanced or not checked.
Compounds:
- tetracenomycin B3 (MNXM3364; chebi:32200), C21H14O8, charge 0, SMILES COC1=CC2=C(C(=O)C3=C(O)C4=C(C)C(C(=O)O)=C(O)C=C4C=C3C2=O)C(O)=C1
- tetracenomycin E (MNXM7796; chebi:32204), C22H16O8, charge 0, SMILES COC1=CC2=C(C(=O)C3=C(O)C4=C(C)C(C(=O)O)=C(OC)C=C4C=C3C2=O)C(O)=C1

The same reaction in each source database:
- KEGG R06702: Tetracenomycin B3 <=> Tetracenomycin E
- ModelSEED rxn04534 (R06702): Tetracenomycin B3 = Tetracenomycin E
